Caption: Biosynthetic pathway of steroidal glycoalkaloids. Levels of detectable metabolites are expressed as fold/ISTD (Internal Standard: formononetin) in parental lines male P1 “(67/3)”, female P2 (“305E40”), and the F1 progeny. Metabolites marked in red have been identified by the untargeted analysis, in blue by the targeted one.
Paper: An Eggplant Recombinant Inbred Population Allows the Discovery of Metabolic QTLs Controlling Fruit Nutritional Quality. Maria Sulli, et al. Front Plant Sci. 2021;12:638195. PMC8166230, F3
Pathway figure: An Eggplant Recombinant Inbred Population Allows the Discovery of Metabolic QTLs Controlling Fruit Nutritional Quality
